L-lysine biosynthesis via DAP pathway in Afipia carboxidovorans (strain ATCC 49405 / DSM 1227 / KCTC 32145 / OM5) (Oligotropha carboxidovorans)

Class: Amino-acid biosynthesis

Sub-pathway: (S)-tetrahydrodipicolinate from L-aspartate
Step 3 of 4: 4-hydroxy-tetrahydrodipicolinate synthase, gene dapA (OCAR_5830), UniProt B6JGA4, EC 4.3.3.7
  L-aspartate 4-semialdehyde + pyruvate = (2S,4S)-4-hydroxy-2,3,4,5-tetrahydrodipicolinate + H2O + H(+) [RHEA:34171]
  Location: Cytoplasm
  Function: Catalyzes the condensation of (S)-aspartate-beta-semialdehyde [(S)-ASA] and pyruvate to 4-hydroxy-tetrahydrodipicolinate (HTPA).
  Evidence for the pathway: by sequence model
Step 4 of 4: 4-hydroxy-tetrahydrodipicolinate reductase, gene dapB (OCAR_4422), UniProt B6JCI8, EC 1.17.1.8
  (S)-2,3,4,5-tetrahydrodipicolinate + NAD(+) + H2O = (2S,4S)-4-hydroxy-2,3,4,5-tetrahydrodipicolinate + NADH + H(+) [RHEA:35323]
  (S)-2,3,4,5-tetrahydrodipicolinate + NADP(+) + H2O = (2S,4S)-4-hydroxy-2,3,4,5-tetrahydrodipicolinate + NADPH + H(+) [RHEA:35331]
  Location: Cytoplasm
  Evidence for the pathway: by sequence model

Sub-pathway: LL-2,6-diaminopimelate from (S)-tetrahydrodipicolinate (succinylase route)
Step 1 of 3: 2,3,4,5-tetrahydropyridine-2,6-dicarboxylate N-succinyltransferase, gene dapD (OCAR_7535), UniProt B6JJP3, EC 2.3.1.117
  (S)-2,3,4,5-tetrahydrodipicolinate + succinyl-CoA + H2O = (S)-2-succinylamino-6-oxoheptanedioate + CoA [RHEA:17325]
  Location: Cytoplasm
  Evidence for the pathway: by sequence model
Step 3 of 3: Succinyl-diaminopimelate desuccinylase, gene dapE (OCAR_7536), UniProt B6JJP4, EC 3.5.1.18
  N-succinyl-(2S,6S)-2,6-diaminopimelate + H2O = (2S,6S)-2,6-diaminopimelate + succinate [RHEA:22608]
  Cofactors: Zn(2+), Co(2+)
  Evidence for the pathway: by sequence model

Sub-pathway: DL-2,6-diaminopimelate from LL-2,6-diaminopimelate
Step 1 of 1: Diaminopimelate epimerase, gene dapF (OCAR_4263), UniProt B6JAP3, EC 5.1.1.7
  (2S,6S)-2,6-diaminopimelate = meso-2,6-diaminopimelate [RHEA:15393]
  Location: Cytoplasm
  Function: Catalyzes the stereoinversion of LL-2,6-diaminopimelate (L,L-DAP) to meso-diaminopimelate (meso-DAP), a precursor of L-lysine and an essential component of the bacterial peptidoglycan.
  Evidence for the pathway: by sequence model
